# FabT regulon

Organism: Streptococcus thermophilus CNRZ1066
Source: RegPrecise 3
Regulator type: Transcription factor
Regulation mode: repressor
Size: 13 genes in 3 operons
Method: comparative genomics reconstruction; positions are relative to the first gene's start codon

Regulated operons:
- fabM. Site: GATTTGATTATCAAATT at -171 (score 6). Genes: fabM (str0380): enoyl-CoA hydratase.
- fabK-fabD-fabG-fabF-accB-fabZ-accC-accD-accA. Sites: AATTCGATATTCAAATC at -187 (score 4.9); ACTTTGATTATTAAACT at -51 (score 5.5). Genes: fabK (str0385): Enoyl-[acyl-carrier-protein] reductase [FMN] (EC 1.3.1.9); fabD (str0386): Malonyl CoA-acyl carrier protein transacylase (EC 2.3.1.39); fabG (str0387): 3-oxoacyl-[acyl-carrier protein] reductase (EC 1.1.1.100); fabF (str0388): 3-oxoacyl-[acyl-carrier-protein] synthase, KASII (EC 2.3.1.41); accB (str0389): Biotin carboxyl carrier protein of acetyl-CoA carboxylase (EC 6.4.1.2); fabZ (str0390): (3R)-hydroxymyristoyl-[acyl carrier protein] dehydratase (EC 4.2.1.-); accC (str0391): Biotin carboxylase of acetyl-CoA carboxylase (EC 6.3.4.14); accD (str0392): Acetyl-coenzyme A carboxyl transferase beta chain (EC 6.4.1.2); accA (str0393): Acetyl-coenzyme A carboxyl transferase alpha chain (EC 6.4.1.2).
- fabT-fabH-acpP. Site: AATTTGATAATCAAATC at -36 (score 5.8). Genes: fabT (str0381): Fatty acid biosynthesis transcriptional regulator FabT, MarR family; fabH (str0382): 3-oxoacyl-[acyl-carrier-protein] synthase, KASIII (EC 2.3.1.41); acpP (str0384): Acyl carrier protein.

Biological process: Fatty acid biosynthesis
Effector: Long-chain acyl-ACP
Regulator family: MarR
Regulator locus tag: str0381
Regulog: FabT - Streptococcaceae
